Other reactions (part 17 of 36)

ModelSEED model template for mycobacteria. Each reaction is followed by the functional roles that bring it into a model.

Acetyl-CoA + dTDP-3-amino-3,6-dideoxy-alpha-D-galactopyranose => CoA + H+ + dTDP-3-acetamido-3,6-dideoxy-alpha-D-galactopyranose (rxn16713; gapfilling)
H2O + 7-Methylguanosine 5'-diphosphate => Phosphate + H+ + 7-Methylguanosine 5'-phosphate (rxn16717; gapfilling)
H2O + Farnesyldiphosphate <=> PPi + Cubebol (rxn16729; gapfilling)
Farnesyldiphosphate => PPi + gamma-Curcumene (rxn16732; gapfilling)
Farnesyldiphosphate => PPi + (-)-alpha-Cuprenene (rxn16733; gapfilling)
H2O + Farnesyldiphosphate => PPi + (+)-T-Muurolol (rxn16736; gapfilling)
dTDP-4-oxo-6-deoxy-D-glucose <=> dTDP-3-dehydro-6-deoxy-alpha-D-galactopyranose (rxn16742; gapfilling)
Squalene 2,3-oxide => Shionon (rxn16744; gapfilling)
Squalene 2,3-oxide => Parkeol (rxn16745; gapfilling)
Squalene 2,3-oxide => Glutinol (rxn16747; gapfilling)
Prosolanapyrone III => (-)-Solanapyrone A (rxn16756; gapfilling)
O2 + Thymine + FMNH2 => FMN + (Z)-2-Methylureidoacrylate peracid (rxn16777; gapfilling)
H2O + 2 Cytochrome c3+ + Lupanine <=> 2 Cytochrome c2+ + 17-Hydroxylupanine (rxn16778; gapfilling)
S-Adenosyl-L-methionine + 2-Oxo-5-guanidinopentanoate => S-Adenosyl-homocysteine + H+ + 5-Guanidino-3-methyl-2-oxopentanoate (rxn16779; gapfilling)
S-Adenosyl-L-methionine + Geranyldiphosphate => S-Adenosyl-homocysteine + H+ + (E)-2-Methylgeranyl diphosphate (rxn16780; gapfilling)
Phosphate + Chitobiose => N-Acetyl-D-glucosamine + N-Acetyl-alpha-D-glucosamine 1-phosphate (rxn16784; gapfilling)
Phosphate + Chitobiose => N-Acetyl-beta-D-glucosamine + N-Acetyl-alpha-D-glucosamine 1-phosphate (rxn16785; gapfilling)
ATP + Maltose => ADP + H+ + alpha-Maltose 1-phosphate (rxn16792; gapfilling)
ATP + UDP-N-acetylglucosamine => ADP + H+ + UDP-N-acetyl-D-glucosamine 3'-phosphate (rxn16793; gapfilling)
H2O + (Z)-2-Methylureidoacrylate peracid <=> H+ + Carbamate + (Z)-2-Methylperoxyaminoacrylate (rxn16796; gapfilling)
H2O + H+ + (Z)-2-Methylureidoacrylate peracid => CO2 + NH3 + (Z)-2-Methylperoxyaminoacrylate (rxn16797; gapfilling)
Geranyldiphosphate <=> PPi + Tricyclene (rxn16808; gapfilling)
Geranyldiphosphate => PPi + beta-Ocimene (rxn16809; gapfilling)
Geranyldiphosphate => PPi + (+)-3-Carene (rxn16810; gapfilling)
H2O + Geranyldiphosphate <=> PPi + 1,8-Cineol (rxn16811; gapfilling)
Geranyldiphosphate <=> PPi + (+)-Camphene (rxn16817; gapfilling)
Geranyldiphosphate <=> PPi + (-)-Comphene (rxn16818; gapfilling)
2 NO <=> O2 + N2 (rxn16842; gapfilling)
Acyl-[acyl-carrier protein] + ACYL-SN-GLYCEROL-3P <=> ACP + L-PHOSPHATIDATE (rxn16846; gapfilling)
ATP + L-1-phosphatidyl-inositols <=> ADP + H+ + CPD-177 (rxn16849; gapfilling)
ATP + L-1-phosphatidyl-inositols <=> ADP + H+ + CPD-1108 (rxn16850; gapfilling)
D-ARABINOSE + NAD-P-OR-NOP <=> H+ + D-Arabinono-1,4-lactone + NADH-P-OR-NOP (rxn16854; gapfilling)
3beta-Hydroxy-4beta-methyl-5alpha-cholest-7-ene-4alpha-carboxylate + NAD-P-OR-NOP <=> CO2 + 4alpha-Methyl-5alpha-cholest-7-en-3-one + NADH-P-OR-NOP (rxn16861; gapfilling)
NAD + L-3-HYDROXYACYL-COA <=> NADH + H+ + 3-KETOACYL-COA (rxn16867; gapfilling)
H+ + p-hydroxyphenylpyruvate + NADH-P-OR-NOP <=> (R)-3-(4-Hydroxyphenyl)lactate + NAD-P-OR-NOP (rxn16869; gapfilling)
NAD + D-Mannitol <=> NADH + H+ + MANNOSE (rxn16872; gapfilling)
DL-Glyceryl 1-phosphate + NAD-P-OR-NOP <=> H+ + Glycerone-phosphate + NADH-P-OR-NOP (rxn16873; gapfilling)
NAD + 4-(Phosphonooxy)-L-threonine <=> NADH + H+ + 2-Amino-3-oxo-4-phosphonooxybutyrate (rxn16876; gapfilling)
L-Idonate + NAD-P-OR-NOP <=> H+ + 5-Dehydrogluconate + NADH-P-OR-NOP (rxn16877; gapfilling)
Isoamyl alcohol + NAD-P-OR-NOP <=> H+ + 3-Methylbutanal + NADH-P-OR-NOP (rxn16878; gapfilling)
NADP + GUANOSINE_DIPHOSPHATE_FUCOSE <=> NADPH + H+ + GDP-4-dehydro-D-rhamnose (rxn16880; gapfilling)
(2R)-3-Sulfolactate + NAD-P-OR-NOP <=> H+ + 3-Sulfopyruvate + NADH-P-OR-NOP (rxn16881; gapfilling)
2'-Deoxymugineic acid + NAD-P-OR-NOP <=> H+ + 3''-Deamino-3''-oxonicotianamine + NADH-P-OR-NOP (rxn16884; gapfilling)
6-Phospho-D-gluconate + NAD-P-OR-NOP <=> H+ + 6-Phospho-2-dehydro-D-gluconate + NADH-P-OR-NOP (rxn16890; gapfilling)
CO2 + Glycerate + NAD-P-OR-NOP <=> 2 H+ + Oxaloglycolate + NADH-P-OR-NOP (rxn16893; gapfilling)
D-Lactate + 2 Oxidized-cytochromes-c553 <=> Pyruvate + 2 H+ + 2 Reduced-cytochromes-c553 (rxn16894; gapfilling)
O2 + D-Mannitol => H2O2 + MANNOSE (rxn16899; gapfilling)
Dithiothreitol + Vitamin K1 oxide => Oxidized dithiothreitol + 3-Hydroxy-vitamin K (rxn16900; gapfilling)
Quinate + Quinones <=> 5-Dehydroquinate + Reduced-Quinones (rxn16901; gapfilling)
D-Fructose + beta-D-Glucose <=> Gluconolactone + Sorbitol (rxn16994; gapfilling)
L-Ascorbate + FERRICYTOCHROME-B5 <=> 2 H+ + Ascorbate radical + FERROCYTOCHROME-B5 (rxn16998; gapfilling)
2 Cytochromes-C-Oxidized + Ubiquinols <=> 2 H+ + 2 Cytochromes-C-Reduced + Ubiquinones (rxn16999; gapfilling)
H+ + Reduced nicotinamide riboside + Quinones <=> N-Ribosylnicotinamide + Reduced-Quinones (rxn17001; gapfilling)
Alkyl-Hydro-Peroxides + 2 PROT-CYS <=> H2O + Alcohols + Protein-Disulfides (rxn17048; gapfilling)
H2 + Menaquinones <=> Menaquinols (rxn17049; gapfilling)
4 H2O + O2 + 4 S <=> 4 H+ + 2 Sulfite + 2 H2S (rxn17061; gapfilling)
O2 + 2-Oxoglutarate + L-Proline => CO2 + Succinate + trans-L-3-Hydroxyproline (rxn17064; gapfilling)
O2 + 3 H+ + Anthranilate + NADH-P-OR-NOP <=> CO2 + NH3 + Catechol + NAD-P-OR-NOP (rxn17066; gapfilling)
2 NADPH + 2 O2 + 2 H+ + L-Isoleucine => 3 H2O + 2 NADP + CO2 + (E)-2-methylbutanal oxime (rxn17073; gapfilling)
NADPH + O2 + H+ + 4-Hydroxybenzyl cyanide => H2O + NADP + (S)-4-Hydroxymandelonitrile (rxn17081; gapfilling)
O2 + H+ + CMP-N-acetylneuraminate + NADH-P-OR-NOP <=> H2O + CMP-NeuNGc + NAD-P-OR-NOP (rxn17082; gapfilling)
O2 + 2 H+ + 4-Hydroxybenzoate + NADH-P-OR-NOP <=> H2O + CO2 + Quinol + NAD-P-OR-NOP (rxn17091; gapfilling)
O2 + 4'-Hydroxyacetophenone + NADH-P-OR-NOP <=> H2O + 4-Hydroxyphenylacetate + NAD-P-OR-NOP (rxn17098; gapfilling)
O2 + H+ + Lithocholate + NADH-P-OR-NOP <=> H2O + Murideoxycholic acid + NAD-P-OR-NOP (rxn17110; gapfilling)
O2 + H+ + 5beta-Cholestane-3alpha,7alpha-diol + NADH-P-OR-NOP <=> H2O + 3alpha,7alpha,12alpha-Trihydroxycoprostane + NAD-P-OR-NOP (rxn17112; gapfilling)
O2 + Cholesterol + Reduced-adrenal-ferredoxins <=> H2O + Pregnenolone + Isohexanal + Oxidized-adrenal-ferredoxins (rxn17115; gapfilling)
O2 + Anthranilate + TETRA-H-BIOPTERIN => H2O + 3-Hydroxyanthranilate + BIOPTERIN (rxn17116; gapfilling)
O2 + 2 H+ + CMP-N-acetylneuraminate + 2 FERROCYTOCHROME-B5 <=> H2O + CMP-NeuNGc + 2 FERRICYTOCHROME-B5 (rxn17117; gapfilling)
O2 + 2 H+ + strcoa + 2 FERROCYTOCHROME-B5 <=> 2 H2O + cis-octadec-9-enoyl-coa + 2 FERRICYTOCHROME-B5 (rxn17118; gapfilling)
O2 + Stearoyl-[acyl-carrier protein] + Donor-H2 <=> 2 H2O + Acceptor + Oleoyl-ACPs (rxn17120; gapfilling)
O2 + Linoleoyl-CoA + Donor-H2 <=> 2 H2O + gamma-Linolenoyl-CoA + Acceptor (rxn17121; gapfilling)
O2 + ACYL-COA + Donor-H2 <=> 2 H2O + Acceptor + Delta-11-acyl-CoAs (rxn17123; gapfilling)
O2 + H+ + Lathosterol + NADH-P-OR-NOP <=> 2 H2O + Provitamin D3 + NAD-P-OR-NOP (rxn17125; gapfilling)
O2 + Androstenedione + Donor-H2 <=> H2O + Testololactone + Acceptor (rxn17129; gapfilling)
O2 + Vitamin K1 + Donor-H2 <=> H2O + Vitamin K1 oxide + Acceptor (rxn17131; gapfilling)
O2 + H+ + Myristoyl-CoA + NADH-P-OR-NOP <=> 2 H2O + (11E)-Tetradecenoyl-CoA + NAD-P-OR-NOP (rxn17133; gapfilling)
O2 + H+ + Myristoyl-CoA + NADH-P-OR-NOP <=> 2 H2O + (11Z)-Tetradecenoyl-CoA + NAD-P-OR-NOP (rxn17134; gapfilling)
O2 + H+ + Linoleate + NADH-P-OR-NOP <=> 2 H2O + Crepenynate + NAD-P-OR-NOP (rxn17135; gapfilling)
O2 + Cholesterol + Donor-H2 <=> H2O + 25-Hydroxycholesterol + Acceptor (rxn17144; gapfilling)
2 H+ + O2- + Reduced-Rubredoxins <=> H2O2 + Oxidized-Rubredoxins (rxn17145; gapfilling)
H2O + Deoxy-Ribonucleoside-Triphosphates + Ox-Thioredoxin <=> Red-Thioredoxin + Ribonucleoside-Triphosphates (rxn17147; gapfilling)
H2O + Phenylacetyl-CoA + 2 Quinones <=> Phenylglyoxylyl-CoA + 2 Reduced-Quinones (rxn17148; gapfilling)
H2O + (25R)-3alpha,7alpha,12alpha-Trihydroxy-5beta-cholestan-26-oyl-CoA + Acceptor <=> (24R)-hydroxy,(25R)-trihydroxycholestanoyl-CoA + Donor-H2 (rxn17195; gapfilling)
H2O + NAD + CoA + 3-Oxo-2-methylpropanoate <=> NADH + H+ + Propionyl-CoA + H2CO3 (rxn17200; gapfilling)
H2O + NAD + CoA + (S)-Methylmalonate semialdehyde <=> NADH + H+ + Propionyl-CoA + H2CO3 (rxn17201; gapfilling)
H2O + Allysine + NAD-P-OR-NOP <=> 2 H+ + L-2-Aminoadipate + NADH-P-OR-NOP (rxn17202; gapfilling)
H2O + CO + 2 Cytochromes-B561-Ox <=> CO2 + 3 H+ + 2 Cytochromes-B561-Red (rxn17204; gapfilling)
O2 + 2 H+ + p-hydroxyphenylpyruvate => H2O + CO2 + 4-Hydroxyphenylacetate (rxn17205; gapfilling)
CO2 + BCAA-dehydrogenase-2MP-DH-lipoyl => H+ + 3-Methyl-2-oxobutanoate + BCAA-dehydrogenase-lipoyl (rxn17206; gapfilling)
H2O + CO + Oxidized-ferredoxins <=> CO2 + 3 H+ + Reduced-ferredoxins (rxn17208; gapfilling)
H2O + Aldehydes + 2 Oxidized-ferredoxins <=> 2 H+ + Carboxylates + 2 Reduced-ferredoxins (rxn17209; gapfilling)
H2O + Glyceraldehyde3-phosphate + 2 Oxidized-ferredoxins => 3 H+ + 3-Phosphoglycerate + 2 Reduced-ferredoxins (rxn17211; gapfilling)
CoA + 3-Methyl-2-oxobutanoate + Oxidized-ferredoxins => CO2 + H+ + Isobutyryl-CoA + Reduced-ferredoxins (rxn17212; gapfilling)
CoA + Indolepyruvate + Oxidized-ferredoxins => CO2 + H+ + S-2-(Indol-3-yl)acetyl-CoA + Reduced-ferredoxins (rxn17213; gapfilling)
H2O + Acceptor + Aldehydes <=> H+ + Carboxylates + Donor-H2 (rxn17214; gapfilling)
H2O + Arsenite + Acceptor <=> H+ + Arsenate + Donor-H2 (rxn17217; gapfilling)
H2O + Methanamine + Acetylphosphate + Ox-Thioredoxin <=> Phosphate + H+ + Sarcosine + Red-Thioredoxin (rxn17219; gapfilling)
Phosphate + H+ + BET + Red-Thioredoxin => H2O + Acetylphosphate + (CH3)3N + Ox-Thioredoxin (rxn17220; gapfilling)
NADPH + H+ + 2-hydroxy-6-oxo-6-phenyl-2,4-hexadienoate => NADP + 2,6-Dioxo-6-phenylhexanoate (rxn17221; gapfilling)
2 ADP + 2 Phosphate + Cyclohexa-1,5-dienecarbonyl-CoA + Oxidized-ferredoxins <=> 2 H2O + 2 ATP + Benzoyl-CoA + Reduced-ferredoxins (rxn17231; gapfilling)
13,14-Dihydroretinol + Acceptor <=> Retinol + Donor-H2 (rxn17236; gapfilling)
H2O + NAD + (3S,5S)-3,5-diaminocaproate => NADH + NH3 + H+ + (S)-5-Amino-3-oxohexanoate (rxn17239; gapfilling)
H2O + L-Aspartate + NAD-P-OR-NOP <=> NH3 + Oxaloacetate + H+ + NADH-P-OR-NOP (rxn17240; gapfilling)
Tetrahydropteridine + NAD-P-OR-NOP <=> H+ + Dihydropteridine + NADH-P-OR-NOP (rxn17245; gapfilling)
H2O + Oxidized glutathione + Pyrimidodiazepines <=> 2 GSH + 6-Pyruvoyltetrahydropterin (rxn17249; gapfilling)
ETF-Reduced + Ubiquinones <=> ETF-Oxidized + Ubiquinols (rxn17250; gapfilling)
H2O + (CH3)2NH + ETF-Oxidized <=> Formaldehyde + Methanamine + ETF-Reduced (rxn17252; gapfilling)
H2O + (CH3)3N + ETF-Oxidized <=> Formaldehyde + (CH3)2NH + ETF-Reduced (rxn17253; gapfilling)
H2O + N6-Dimethylallyladenine + Acceptor <=> Adenine + 3-Methylbut-2-enal + Donor-H2 (rxn17254; gapfilling)
H+ + 5,10-Methylenetetrahydromethanopterin + Oxidized-Factor-F420 <=> 5,10-Methenyltetrahydromethanopterin + Reduced-Factor-F420 (rxn17255; gapfilling)
NAD-P-OR-NOP + Protein-Dithiols <=> H+ + NADH-P-OR-NOP + Protein-Disulfides (rxn17257; gapfilling)
NADP + HCN + Cbl <=> NADPH + Dicopac (rxn17259; gapfilling)
H2O + 2-Acetamidofluorene + NAD-P-OR-NOP <=> H+ + N-Hydroxy-2-acetamidofluorene + NADH-P-OR-NOP (rxn17261; gapfilling)
H2O + 4-Hydroxyaminoquinoline N-oxide + 2 NAD-P-OR-NOP <=> 2 H+ + 4-Nitroquinoline 1-oxide + 2 NADH-P-OR-NOP (rxn17262; gapfilling)
7 H+ + Nitrite + 6 Cytochromes-C-Reduced => 2 H2O + NH3 + 6 Cytochromes-C-Oxidized (rxn17263; gapfilling)
H2O + (CH3)3N + 2 Cytochromes-C-Oxidized <=> 3 H+ + (CH3)3NO + 2 Cytochromes-C-Reduced (rxn17265; gapfilling)
3 H+ + Nitrate + 2 Reduced-ferredoxins => H2O + Nitrite + 2 Oxidized-ferredoxins (rxn17266; gapfilling)
Hydrazine + 2 Acceptor <=> N2 + 2 Donor-H2 (rxn17267; gapfilling)
2 Mycothiol + NAD-P-OR-NOP <=> H+ + Mycothione + NADH-P-OR-NOP (rxn17268; gapfilling)
H2O + Ox-Thioredoxin + Protein-L-methionine <=> Protein-L-methionine-R-S-oxides + Red-Thioredoxin (rxn17270; gapfilling)
H2O + L-Methionine + Ox-Thioredoxin <=> L-Methionine (S)-S-oxide + Red-Thioredoxin (rxn17271; gapfilling)
H2O + L-Methionine + Ox-Thioredoxin <=> L-Methionine (R)-S-oxide + Red-Thioredoxin (rxn17272; gapfilling)
2 GSH + Cystine <=> 2 L-Cysteine + Oxidized glutathione (rxn17273; gapfilling)
Oxidized glutathione + Xanthine-dehydrogenases <=> 2 GSH + Xanthine-oxidases (rxn17274; gapfilling)
3-phosphoadenylylsulfate + Red-Thioredoxin => Adenosine 3-5-bisphosphate + H+ + Sulfite + Ox-Thioredoxin (rxn17275; gapfilling)
2 H2S2O3 + Quinones <=> Tetrathionate + Reduced-Quinones (rxn17277; gapfilling)
ATP + peroxiredoxin-(S-hydroxy-S-oxocysteine) + Protein-Dithiols <=> ADP + Phosphate + peroxiredoxin-(S-hydroxycysteine) + Protein-Disulfides (rxn17368; gapfilling)
S + Donor-H2 <=> H2S + Acceptor (rxn17373; gapfilling)
H+ + Cl- + TCE + Acceptor <=> PCE + Donor-H2 (rxn17374; gapfilling)
NADP + 11-Beta-Hydroxysteroids1 <=> NADPH + H+ + 11-Oxosteroids (rxn17377; gapfilling)
(5Z)-(15S)-11alpha-Hydroxy-9,15-dioxoprostanoate + NAD-P-OR-NOP <=> H+ + (5Z,13E)-11alpha-Hydroxy-9,15-dioxoprost-13-enoate + NADH-P-OR-NOP (rxn17381; gapfilling)
1-Lysophosphatidates + ACYL-COA <=> CoA + L-PHOSPHATIDATE (rxn17382; gapfilling)
ACYL-COA + CPD-409 <=> CoA + 1,2-Diacyl-sn-glycerol (rxn17383; gapfilling)
H2O + 2-Furoyl-CoA + Acceptor <=> H+ + S-(5-Hydroxy-2-furoyl)-CoA + Donor-H2 (rxn17386; gapfilling)
2-Methylbutyryl-CoA + ETF-Oxidized <=> Tiglyl-CoA + ETF-Reduced (rxn17390; gapfilling)
(2S,3S)-2-hydroxybutane-1,2,3-tricarboxylate <=> H2O + cis-2-Methylaconitate (rxn17391; gapfilling)
H2O + Oxaloacetate + Propionyl-CoA => CoA + H+ + (2S,3S)-2-hydroxybutane-1,2,3-tricarboxylate (rxn17392; gapfilling)
NADPH + O2 + H+ + 2-Octaprenyl-6-methoxyphenol => H2O + NADP + 2-Octaprenyl-6-methoxy-1,4-benzoquinol (rxn17394; gapfilling)
H2O + 2-Hydroxy-6-oxo-hept-2,4-dienoate => Acetate + H+ + 2-keto-4-pentenoate (rxn17395; gapfilling)
CoA + 2-Oxobutyrate + Oxidized-ferredoxins => CO2 + H+ + Propionyl-CoA + Reduced-ferredoxins (rxn17398; gapfilling)
CoA + 2-Oxoglutarate + 2 Oxidized-ferredoxins => CO2 + H+ + Succinyl-CoA + 2 Reduced-ferredoxins (rxn17399; gapfilling)
H2O + 2-keto-4-pentenoate <=> 4-Hydroxy-2-oxovalerate (rxn17400; gapfilling)
H2O + 2-phospho-L-ascorbate <=> Phosphate + L-Ascorbate + H+ (rxn17401; gapfilling)
S-Adenosyl-L-methionine + PROTEIN-C-TERMINAL-S-ETC-CYSTEINE <=> S-Adenosyl-homocysteine + PROTEIN-C-TERMINAL-S-FARNESYL-L-CYSTEINE (rxn17402; gapfilling)
NADP + 2 S-Adenosyl-homocysteine + H+ + 2 METHIONINE-SYNTHASE-METHYLCOBALAMIN <=> NADPH + 2 S-Adenosyl-L-methionine + 2 Methionine-synthase-cob-II-alamins (rxn17411; gapfilling)
S-Adenosyl-L-methionine + Arsenite <=> S-Adenosyl-homocysteine + H+ + Methylarsonate (rxn17412; gapfilling)
2 S-Adenosyl-L-methionine + Myricetin <=> 2 S-Adenosyl-homocysteine + H+ + Syringetin (rxn17415; gapfilling)
S-Adenosyl-L-methionine + L-1-PHOSPHATIDYL-ETHANOLAMINE <=> S-Adenosyl-homocysteine + H+ + CPD-405 (rxn17417; gapfilling)
S-Adenosyl-L-methionine + m7G5-pppR-mRNAs <=> S-Adenosyl-homocysteine + H+ + m7G5-pppRm-mRNAs (rxn17421; gapfilling)
S-Adenosyl-L-methionine + tRNA-Holder <=> S-Adenosyl-homocysteine + tRNA-Containing-5MeAminoMe-2-ThioU (rxn17424; gapfilling)
S-Adenosyl-L-methionine + 3-demethylubiquinol-9 <=> S-Adenosyl-homocysteine + H+ + ubiquinol(9) (rxn17428; gapfilling)
S-Adenosyl-L-methionine + CPD-405 <=> S-Adenosyl-homocysteine + H+ + CPD-160 (rxn17432; gapfilling)
S-Adenosyl-L-methionine + DNA-Adenines <=> S-Adenosyl-homocysteine + H+ + DNA-6-Methyl-Amino-Purines (rxn17434; gapfilling)
5-10-Methylenetetrahydrofolate + FADH2 + tRNA-with-uridine-54 <=> FAD + Tetrahydrofolate + tRNA-with-ribothymidine-54 (rxn17435; gapfilling)
S-Adenosyl-L-methionine + Protein-Histidines <=> S-Adenosyl-homocysteine + H+ + Protein-N-methyl-histidines (rxn17439; gapfilling)
Carbamoylphosphate + HYDROXYMETHYLCEPH-3-EM-4-CARBOXYLATE <=> Phosphate + 3-CARBAMOYLOXYMETHYLCEPHEM (rxn17442; gapfilling)
Palmitoyl-CoA + Myelin-proteolipids <=> CoA + Palmitoyl-Myelin-proteolipids (rxn17444; gapfilling)
H+ + H4MPT + Formyl-methanofurans => 5-Formyl-H4MPT + Methanofurans (rxn17445; gapfilling)
1-Alkenylglycerophosphocholine + ACYL-COA <=> CoA + PLASMENYLCHOLINE (rxn17448; gapfilling)
Acetyl-CoA + 1-Alkyl-sn-glycerol-3-phosphates <=> CoA + 1-Alkyl-2-acetyl-sn-glycero-3-phosphates (rxn17449; gapfilling)
Malonyl-CoA + Flavonol-3-O-B-D-Glucosides <=> CoA + Flavonol-3-O-6-O-Malonyl-B-D-Glu (rxn17450; gapfilling)
Acetyl-CoA + N-Hydroxy-Arylamines <=> CoA + N-Acetoxy-Arylamines (rxn17451; gapfilling)
1-Alkenylglycerophosphoethanolamines + ACYL-COA <=> CoA + Alkyl-enyl-acyl-gly-P-EtOH-amines (rxn17452; gapfilling)
1-Alkyl-2-acetyl-sn-glycerol + ACYL-COA <=> CoA + 1-O-ALKYL-2-ACETYL-3-ACYL-SN-GLYCEROL (rxn17453; gapfilling)
Acetyl-CoA + Ribosomal-Protein-L-Alanines <=> CoA + Ribosomal-Protein-N-Acetyl-L-Alanines (rxn17454; gapfilling)
Lecithin + CRPB-all-trans-Retinol <=> 2-Acylglycero-Phosphocholines + All-trans-Retinyl-Esters + Cellular-Retinol-Binding-Proteins (rxn17456; gapfilling)
Acyl-[acyl-carrier protein] + SN-3-D-GALACTOSYL-SN-2-ACYLGLYCEROL <=> ACP + D-Galactosyl-12-diacyl-glycerols (rxn17457; gapfilling)
1-Alkyl-sn-glycero-3-phosphoethanolamine + Organyl-acyl-glycero-phosphocholines <=> 1-Alkyl-sn-glycero-3-phosphocholines + Alkyl-acyl-gly-P-EtOH-amines (rxn17459; gapfilling)
1-RADYL-2-ACYL-SN-GLYCERO-3-PHOSPHOLIPID + Alkyl-acetyl-glycero-phosphocholines <=> 1-Radyl-2-acetyl-sn-glycero-3-phospholipid + 1-Alkyl-sn-glycero-3-phosphocholines (rxn17460; gapfilling)
1,2-Diacyl-sn-glycerol + Phospholipids <=> Lysophospholipids + Triacylglycerols (rxn17462; gapfilling)
CoA + BCAA-dehydrogenase-2MP-DH-lipoyl => Isobutyryl-CoA + BCAA-dehydrogenase-DH-lipoyl (rxn17464; gapfilling)
CO2 + ACP + 3-oxo-cis-vaccenoyl-ACPs => Malonyl-acyl-carrierprotein- + Palmitoleoyl-ACPs (rxn17469; gapfilling)
S-Adenosyl-L-methionine + Acyl-[acyl-carrier protein] <=> 5-Methylthioadenosine + ACP + Acyl-homoserine-lactones (rxn17470; gapfilling)
2-Lysophosphatidylcholines + ACYL-COA <=> CoA + Lecithin (rxn17471; gapfilling)
Glycerone-phosphate + ACYL-COA <=> CoA + CPD-415 (rxn17472; gapfilling)
Lecithin + Sterols <=> 2-Lysophosphatidylcholines + Steryl-Esters (rxn17473; gapfilling)
Acetyl-CoA + Neu5Ac => CoA + N-Acetyl-4-O-acetylneuraminate (rxn17474; gapfilling)
Acetyl-CoA + Neu5Ac => CoA + N-Acetyl-7-O-acetylneuraminate (rxn17475; gapfilling)
S-Acetylphosphopantetheine + DEACETYL-CITRATE-LYASE <=> Phosphopantetheine + CITRATE-LYASE (rxn17476; gapfilling)
2-Acylglycero-Phosphocholines + ACYL-COA <=> CoA + Lecithin (rxn17477; gapfilling)
1-Alkyl-sn-glycero-3-phosphocholines + ACYL-COA <=> CoA + Organyl-acyl-glycero-phosphocholines (rxn17478; gapfilling)
Acetyl-CoA + 1-Alkyl-sn-glycero-3-phosphocholines <=> CoA + Alkyl-acetyl-glycero-phosphocholines (rxn17479; gapfilling)
1,2-Diacyl-sn-glycerol + Sterols <=> CPD-504 + Steryl-Esters (rxn17480; gapfilling)
Fatty-Acyl-CoA + Long-chain-alcohols <=> CoA + Long-Chain-Esters (rxn17481; gapfilling)
3-Beta-Hydroxysterols + Triacylglycerols <=> 1,2-Diacyl-sn-glycerol + 3-Beta-Hydroxysterol-Esters (rxn17482; gapfilling)
Acetyl-CoA + S-Substituted-L-Cysteines <=> CoA + H+ + S-Substituted-N-Acetyl-L-Cysteines (rxn17484; gapfilling)
Lecithin + DOLICHOL <=> 2-Lysophosphatidylcholines + ACYLDOLICHOL (rxn17486; gapfilling)
UDPMurAc(oyl-L-Ala-D-gamma-Glu-L-Lys-D-Ala-D-Ala) + Charged-ALA-tRNAs <=> UDP-N-acetylmuramoyl-L-alanyl-D-glutamyl-N6-(L-alanyl)-L-lysyl-D- alanyl-D-alanine + ALA-tRNAs (rxn17489; gapfilling)
Alkylamines + Protein-L-glutamine <=> NH3 + Protein-N5-alkylglutamines (rxn17490; gapfilling)
UDP-N-acetylglucosamine + 3-(alpha-D-Mannosyl)-beta-D-mannosyl-R <=> UDP + H+ + 3-(2-[N-Acetyl-beta-D-glucosaminyl]-alpha-D-mannosyl)-beta-D- mannosyl-R (rxn17492; gapfilling)
UDP-N-acetylglucosamine + BETA-D-GALACTOSYL-ETCETERA-GALACTOSAMINY <=> UDP + H+ + GALACTOSYL-BETA-GALACTOSAMINYL-R (rxn17493; gapfilling)
Daphnetin + UDP-GLUCOSE <=> UDP + H+ + Daphnin (rxn17494; gapfilling)
CPD-171 + General-Protein-Substrates <=> DOLICHOLP + O-D-MANNOSYL-PROTEIN (rxn17495; gapfilling)
GDP-mannose + tRNAs-Asp-with-queuosine <=> GDP + H+ + CPD-8536 (rxn17496; gapfilling)
ADPglucose + General-Protein-Substrates <=> ADP + CPD-8540 (rxn17498; gapfilling)
Anthocyanidins + UDP-GLUCOSE <=> UDP + H+ + ANTHOCYANIDIN-3-O-D-GLUCOSIDE (rxn17500; gapfilling)
Cyanidin-3-O-rutinosides + UDP-GLUCOSE <=> UDP + H+ + Cyanidin-rutinoside-glucosides (rxn17501; gapfilling)
DOLICHOLP + UDP-GLUCOSE <=> UDP + CPD-166 (rxn17502; gapfilling)
Indoleacetate + UDP-GLUCOSE => UDP + Indole-3-acetyl-beta-1-D-glucose (rxn17505; gapfilling)
UDP-galactose + CPD-8573 <=> UDP + H+ + BETA-D-GALACTOSYL-ETCETERA-GALACTOSAMINY (rxn17506; gapfilling)
D-Fructose => Sucrose (rxn17507; gapfilling)
Bactoprenyl diphosphate => GlcNAc-(1->4)-MurNAc(oyl-L-Ala-gamma-D-Glu-L-Lys-D-Ala-D-Ala)-diphosphoundecaprenol (rxn17510; gapfilling)
UDP-galactose + Core-Protein-L-Ser-Xyl <=> UDP + H+ + CPD-8202 (rxn17511; gapfilling)
UDP-galactose + CPD-8202 <=> UDP + H+ + Gal-Gal-Xyl-Proteins (rxn17513; gapfilling)
UDPglucuronate + Gal-Gal-Xyl-Proteins <=> UDP + H+ + GlcA-Gal-Gal-Xyl-Proteins (rxn17515; gapfilling)
UDP-N-acetylglucosamine + 1,3-alpha-D-Mannosyl-1,2-alpha-D-mannosyl-1,2-alpha-D-mannosyl-D- mannose <=> UDP + H+ + 1,3-alpha-D-mannosyl-1,2-(N-acetyl-alpha-D-glucosaminyl-alpha-D-mannosyl)-1,2-alpha-D-mannosyl-D-mannose (rxn17517; gapfilling)
Sucrose + Alpha-D-Glucans <=> Alternans (rxn17518; gapfilling)
UDP-N-acetylglucosamine + CPD-190 <=> UDP + H+ + NN-DIACETYLCHITOBIOSYLDIPHOSPHODOLICHO (rxn17519; gapfilling)
GDP-mannose + NN-DIACETYLCHITOBIOSYLDIPHOSPHODOLICHO <=> GDP + H+ + ALPHA-D-MANNOSYLCHITOBIO (rxn17521; gapfilling)
UDP-N-acetylglucosamine + 6-a-D-mannosyl-b-D-mannosyl-R <=> UDP + H+ + NAc-Glc-Man-Man-R (rxn17523; gapfilling)
UDP-N-acetylglucosamine + b-D-mannosyl-R <=> UDP + H+ + NAc-glucosaminyl-b-D-mannosyl-R (rxn17524; gapfilling)
UDP-N-acetylglucosamine + NAc-Glc-Man-Man-R <=> UDP + H+ + Bis-NAC-GLC-Man-Man-R (rxn17525; gapfilling)
UDP-N-acetylglucosamine + GALACTOSYL-BETA-GALACTOSAMINYL-R <=> UDP + H+ + N-ACETYL-ETCETERA-GALACTOSAMINYL-R (rxn17526; gapfilling)
UDP-N-acetylglucosamine + D-Gal-NAc--Glycoproteins <=> UDP + H+ + GLUCOSAMINYL-13-N-ETCETERA-GALACTOSAMINY (rxn17527; gapfilling)
UDP-N-acetylglucosamine + GLUCOSAMINYL-13-N-ETCETERA-GALACTOSAMINY <=> UDP + H+ + GLUCOSAMINYL-16-ETCETERA-GALACTOSAMINYL- (rxn17528; gapfilling)
UDP-N-acetylglucosamine + B-D-Gal-14-B-D-NAcGln-Glglycopeptides <=> UDP + H+ + N-ACETYL-BETA-D-GLUCOSAMINYL-13-ETCETERA (rxn17529; gapfilling)
UDP-N-acetylglucosamine + B-D-Gal-14-B-D-NAcGln-Glglycopeptides <=> UDP + H+ + N-ACETYL-BETA-D-GLUCOSAMINYL-16-ETCETERA (rxn17530; gapfilling)
UDP-galactose + B-D-Gal-14-B-D-NAcGln-Glglycopeptides <=> UDP + H+ + ALPHA-D-GALACTOSYL-ETCETERA-GLUCOSAMINYL (rxn17531; gapfilling)
UDP-N-acetylglucosamine + 6-2-N-ACETYL-ETCETERA-MANNOSYL-R <=> UDP + 6-26-BISN-ACETYL-ETCETERA-MANNOSYL-R (rxn17533; gapfilling)
1,2-Diacyl-sn-glycerol + UDP-GLUCOSE <=> UDP + H+ + CPD-168 (rxn17534; gapfilling)
UDP-L-rhamnose + Flavonol-3-O-D-Glucosides <=> UDP + Flavonol-3-O-L-Rham-16-D-Glus (rxn17535; gapfilling)
Pyridoxol + UDP-GLUCOSE <=> UDP + H+ + 5'-O-beta-D-Glucosylpyridoxine (rxn17536; gapfilling)
UDP-N-acetylglucosamine + Lactotetraosylceramides <=> UDP + H+ + N-ACETYL-D-GLUCOSAMINYL-13-BETA-D-GALAC (rxn17537; gapfilling)
UDP-N-acetylglucosamine + Lactotetraosylceramides <=> UDP + H+ + N-ACETYL-D-GLUCOSAMINYL-ETCETERA-GLUCOSY (rxn17538; gapfilling)
CH3-N(O)=N-CH2OH + UDP-GLUCOSE <=> UDP + H+ + Cycasin (rxn17539; gapfilling)
UDP-N-acetyl-D-galactosamine + GLUCURONYL-ETCETERA-GALACTOSYLPROTEOGLYC <=> UDP + H+ + ACETYL-ETCETERA-GALACTOSYLPROTEOGLYCAN (rxn17540; gapfilling)
(S)-4-Hydroxymandelonitrile + UDP-GLUCOSE <=> UDP + H+ + Taxiphyllin (rxn17544; gapfilling)
Hydroxyanthraquinones + UDP-GLUCOSE <=> UDP + A-GLUCOSYLOXYANTHRAQUINONE (rxn17545; gapfilling)
Undecaprenyl diphospho N-acetyl-glucosamine + UDP-GLUCOSE <=> UDP + H+ + beta-D-Glucosyl-1,4-N-acetyl-D-glucosaminyldiphosphoundecaprenol (rxn17548; gapfilling)
Nuatigenin + UDP-GLUCOSE <=> UDP + H+ + (20S,22S,25S)-22,25-Epoxyfurost-5-ene-3beta,26-diol 3-O-beta-D-glucoside (rxn17550; gapfilling)
4-Hydroxybenzoate + UDP-GLUCOSE <=> UDP + H+ + 4-(beta-D-Glucosyloxy)benzoate (rxn17553; gapfilling)
UDP-N-acetylglucosamine + O-mannopyranosyl-alpha-13-O-mannopyranos <=> UDP + H+ + CPD-13941 (rxn17555; gapfilling)
UDP-N-acetylglucosamine + L-1-phosphatidyl-inositols <=> UDP + H+ + CPD-452 (rxn17556; gapfilling)
UDP-N-acetylglucosamine + N-ACETYL-BETA-ETCETERA-MANNOSYL-R <=> UDP + N-ACETYL-BETA-D-GLUCOSAMINYL-ETCETERA-MA (rxn17558; gapfilling)
UDP-N-acetylglucosamine + Lactosyl-Ceramides <=> UDP + H+ + Ceramidetrihexoside (rxn17559; gapfilling)
12-DIACYL-3-O-ALPHA-D-GLUCOPYRANOSYL- + UDP-GLUCOSE <=> UDP + H+ + 12-DIACYL-3-O-ALPHA-D-GLUCOPYRANOSYL1 (rxn17561; gapfilling)
H2O + Evodin + UDP-GLUCOSE <=> UDP + 2 H+ + Glucosyl-limonin (rxn17563; gapfilling)
UDPglucuronate + Hyaluronan-NAc-glucosaminide <=> UDP + Hyaluronan-glucuronate-terminal (rxn17565; gapfilling)
Quinol + UDP-GLUCOSE <=> UDP + H+ + Ursin (rxn17567; gapfilling)
Indoxyl + UDP-GLUCOSE <=> UDP + H+ + Indican (rxn17569; gapfilling)
UDP-N-acetylglucosamine + fucosylated-protein <=> UDP + GlcNac-fucosylated-proteins (rxn17571; gapfilling)
UDP-N-acetylglucosamine + GlcA-Gal-Gal-Xyl-Proteins <=> UDP + H+ + GlcNAc-GlcA-Gal-Gal-Xyl-Protein (rxn17572; gapfilling)
UDP-galactose + Lactosyl-Ceramides <=> UDP + H+ + Trihexosylceramide (rxn17579; gapfilling)
UDP-N-acetylglucosamine + Protein-hydroxyprolines <=> UDP + H+ + CPD-6242 (rxn17580; gapfilling)
GDP-mannose + Lipid-linked-mannosyl-oligos <=> Lipid-linked-16-mannosyl-mannose-oligos (rxn17581; gapfilling)
Flavonols + UDP-GLUCOSE <=> UDP + Flavonol-7-O-beta-D-glucosides (rxn17582; gapfilling)
Anthocyanins + UDP-GLUCOSE <=> UDP + Anthocyanin-3-O-beta-D-glucosides (rxn17583; gapfilling)
Flavonol-3-O-B-D-Glucosides + UDP-GLUCOSE <=> UDP + H+ + Flavonol-glucosyl-glucosides (rxn17584; gapfilling)
Maltose <=> Glucose + Oligosaccharides (rxn17585; gapfilling)
Flavonol-glucosyl-glucosides + UDP-GLUCOSE <=> UDP + H+ + Flavonol-glucosyl-glucosyl-glucosides (rxn17586; gapfilling)
UDP-N-acetyl-D-galactosamine + CPD-8595 <=> UDP + H+ + CPD-8945 (rxn17589; gapfilling)
DNA-Hydroxymethyl-cytosines + UDP-GLUCOSE <=> UDP + H+ + Alpha-Glycosylated-Hydroxymethyl-DNAs (rxn17590; gapfilling)
DNA-Hydroxymethyl-cytosines + UDP-GLUCOSE <=> UDP + H+ + Beta-Glycosylated-Hydroxymethylated-DNAs (rxn17591; gapfilling)
Glycosylated-Hydroxymethylcytosine-DNAs + UDP-GLUCOSE <=> UDP + Gluc-Glycosyl-Hydroxymethylcytosine-DNAs (rxn17592; gapfilling)
UDP-galactose + GLYCOPROTEIN-ETCETERA-GALACTOSE <=> UDP + H+ + Galactosyl-fucosyl-galactosyl-R (rxn17593; gapfilling)
UDP-galactose + CPD-8595 <=> UDP + H+ + B-D-Gal-14-B-D-NAcGln-Glglycopeptides (rxn17594; gapfilling)
UDP-N-acetyl-D-galactosamine + GLYCOPROTEIN-ETCETERA-GALACTOSE <=> UDP + H+ + N-Acetyl-alpha-D-galactosaminyl-(1,3)-[alpha-L-fucosyl-(1,2)]-D- galactoside (rxn17595; gapfilling)
UDP-N-acetyl-D-galactosamine + POLYPEPTIDE <=> UDP + N-ACETYL-D-GALACTOSAMINYL-POLYPEPTIDE (rxn17596; gapfilling)
UDP-galactose + Lipopolysaccharides <=> UDP + 3-alpha-D-Galactosyl-[lipopolysaccharide glucose] (rxn17598; gapfilling)
UDP-galactose + 1,2-Diacyl-sn-glycerol <=> UDP + H+ + D-Galactosyl-12-diacyl-glycerols (rxn17600; gapfilling)
UDP-galactose + Ceramides <=> UDP + H+ + A-GALACTOSYLCERAMIDE (rxn17602; gapfilling)
GDP-mannose + Heteroglycans <=> GDP + 2-Alpha-Mannosyl-Heteroglycans (rxn17603; gapfilling)
(Glycerophosphate)n + UDP-GLUCOSE <=> UDP + alpha-D-Glucosylpoly(glycerol phosphate) (rxn17604; gapfilling)
(Ribitol phosphate)n + UDP-GLUCOSE <=> UDP + H+ + beta-D-glucosylpoly (ribotol phosphate) (rxn17605; gapfilling)
UDP-N-acetylglucosamine + Lipopolysaccharides <=> UDP + N-ACETYL-ETCETERA-LIPOPOLYSACCHARIDE (rxn17606; gapfilling)
GDP-mannose + Phosphatidylinositol <=> GDP + H+ + 1-phosphatidyl-myo-inositol 2-mannose (rxn17608; gapfilling)
Lipopolysaccharides + UDP-GLUCOSE <=> UDP + D-Glucosyllipopolysaccharide (rxn17609; gapfilling)
1,3-beta-D-Galactosyl-N-acetyl-D-glucosaminyl-R + GUANOSINE_DIPHOSPHATE_FUCOSE <=> GDP + H+ + 1,3-beta-D-Galactosyl-(alpha-1,4-L-fucosyl)-N-acetyl-D-glucosaminyl- R (rxn17610; gapfilling)
Lipopolysaccharides + UDP-GLUCOSE <=> UDP + Glucosyl-Lipopolysaccharides (rxn17612; gapfilling)
UDP-galactose + Glycosaminoglycans <=> UDP + H+ + D-Galactosylglycosaminoglycans (rxn17613; gapfilling)
H+ + Polyprenyl phosphate + UDP-GLUCOSE <=> UDP + Polyprenylphosphate-glucose (rxn17614; gapfilling)
GDP-mannose + DOLICHOLP <=> GDP + CPD-171 (rxn17615; gapfilling)
UDP-N-acetyl-D-galactosamine + GM3 <=> UDP + H+ + CPD-1100 (rxn17617; gapfilling)
UDP-N-acetylglucosamine + Protein-L-Asparagine <=> UDP + H+ + CPD-8541 (rxn17618; gapfilling)
UDP-xylose + Core-Protein-L-Serine <=> UDP + H+ + Core-Protein-L-Ser-Xyl (rxn17619; gapfilling)
L-Arginine + NAD-P-OR-NOP <=> Nicotinamide + CPD-557 (rxn17621; gapfilling)
Indole-3-acetyl-myo-inositol + UDP-L-ARABINOSE <=> UDP + H+ + indole-3-yl-acetyl-myo-inositol 3-L-arabinoside (rxn17624; gapfilling)
UDP-xylose + Flavonol-3-O-Glycosides <=> UDP + H+ + Flavonol-3-B-D-Xylosyl-12-B-D-Glycoside (rxn17625; gapfilling)
NAD + Nitrogen-reductases <=> Nicotinamide + ADP-D-ribosyl-nitrogen-reductases (rxn17626; gapfilling)
UDP-xylose + GnGn-GP <=> UDP + 2 H+ + GnGnX-GP (rxn17627; gapfilling)
CMP-N-acetylneuraminate + Lactotetraosylceramides <=> CMP + H+ + ACETYLNEURAMINYL-23-BETA-D-GALACTOSYL-ET (rxn17629; gapfilling)
CMP-N-acetylneuraminate + Lactosyl-Ceramides <=> CMP + H+ + Neu5Ac-alpha2->6Gal-beta1->4Glc-beta1->1'Cer (rxn17630; gapfilling)
CMP-N-acetylneuraminate + CPD-7188 <=> CMP + H+ + GD1a (rxn17631; gapfilling)
CMP-N-acetylneuraminate + Glycano-1,3-(N-acetyl-alpha-D-galactosaminyl)-glycoprotein <=> CMP + H+ + glycano-(2,6-alpha-N-acetylneuraminyl)-(N-acetyl-D-galactosaminyl)-glycoprotein (rxn17632; gapfilling)
CMP-N-acetylneuraminate + BETA-D-GALACTOSYL-ETCETERA-GALACTOSAMINY <=> CMP + H+ + alpha-N-Acetylneuraminyl-2,3-beta-D-galactosyl-1,3-N-acetyl-alpha-D- galactosaminyl-R (rxn17633; gapfilling)
CMP-N-acetylneuraminate + D-Galactosyl-12-diacyl-glycerols <=> CMP + H+ + 12-DIACYL-3-3-ETCETERA-GLYCEROL (rxn17634; gapfilling)
CMP-N-acetylneuraminate + B-D-Gal-14-B-D-NAcGln-Glglycopeptides <=> CMP + alpha-N-Acetylneuraminyl-2,3-beta-D-galactosyl-1,4-N-acetyl-D- glucosaminyl-glycoprotein (rxn17635; gapfilling)
CMP-N-acetylneuraminate + alpha-N-acetylneuraminyl-(2->3)-beta-D-galactosyl-(1->3)-N-acetyl-D-galactosaminyl-R <=> CMP + H+ + alpha-N-acetylneuraminyl-(2->3)-beta-D-galactose-(1->3)-(alpha-N-acetylneuraminyl-(2->6))-N-acetyl-D-galactosaminyl-R (rxn17636; gapfilling)
CMP-N-acetylneuraminate + Lactosyl-Ceramides <=> CMP + H+ + GM3 (rxn17637; gapfilling)
Isopentenyldiphosphate => PPi (rxn17638; gapfilling)
Geranylgeranyl diphosphate + DL-Glyceryl 1-phosphate => PPi + sn-3-O-(geranylgeranyl)glyceryl 1-phosphate (rxn17641; gapfilling)
Geranylgeranyl diphosphate + sn-3-O-(geranylgeranyl)glyceryl 1-phosphate => PPi + 2,3-Bis-O-(geranylgeranyl)glycerol 1-phosphate (rxn17642; gapfilling)
Spermidine + EIF5A-LYSINE <=> 1,3-Propanediamine + CPD-9973 (rxn17644; gapfilling)
Farnesyldiphosphate + PROT-CYS <=> PPi + S-FARNESYL-PROTEIN (rxn17646; gapfilling)
2 Geranylgeranyl diphosphate + PROT-CYS <=> 2 PPi + 2 S-GERANYLGERANYL-PROTEIN (rxn17647; gapfilling)
L-Asparagine + 2-Oxo-carboxylates <=> 2-Oxosuccinamate + Amino-Acids-20 (rxn17651; gapfilling)
2-Oxoglutarate + Aromatic-Amino-Acids <=> L-Glutamate + Aromatic-Oxoacids (rxn17654; gapfilling)
2-Oxoglutarate + CPD-14020 <=> L-Glutamate + DTDP-4-DEHYDRO-6-DEOXY-D-GALACTOSE (rxn17655; gapfilling)
Glyoxalate + Aromatic-Amino-Acids <=> Glycine + Aromatic-Oxoacids (rxn17656; gapfilling)
Glyoxalate + Kynurenine <=> Glycine + 4-(2-Aminophenyl)-2,4-dioxobutanoate (rxn17657; gapfilling)
2-Oxoglutarate + Kynurenine <=> L-Glutamate + 4-(2-Aminophenyl)-2,4-dioxobutanoate (rxn17658; gapfilling)
2-Oxoglutarate + D-4-hydroxyphenylglycine <=> L-Glutamate + 4-Hydroxybenzoylformate (rxn17659; gapfilling)
2-Oxoglutarate + Putrescine <=> H2O + L-Glutamate + H+ + 1-Pyrroline (rxn17660; gapfilling)
ATP + Deoxy-Ribonucleosides <=> ADP + H+ + Deoxy-Ribonucleoside-Monophosphates (rxn17665; gapfilling)
ATP + 1-PHOSPHATIDYL-1D-MYO-INOSITOL-5-PHOSPHA <=> ADP + H+ + PHOSPHATIDYL-MYO-INOSITOL-45-BISPHOSPHA (rxn17666; gapfilling)
ATP + CPD-177 <=> ADP + H+ + 1-PHOSPHATIDYL-1D-MYO-INOSITOL-35-BISPH (rxn17668; gapfilling)
ATP + PHOSPHATIDYL-MYO-INOSITOL-45-BISPHOSPHA <=> ADP + H+ + PHOSPHATIDYLINOSITOL-345-TRIPHOSPHATE (rxn17670; gapfilling)
ATP + CPD-1108 <=> ADP + H+ + 1-PHOSPHATIDYL-1D-MYO-INOSITOL-34-BISPH (rxn17671; gapfilling)
Adenosyl cobinamide + Purine-Triphosphates <=> H+ + Adenosyl cobinamide phosphate + Purine-Diphosphates (rxn17672; gapfilling)
NAD + 2-phospho-ligated-tRNA <=> H2O + Nicotinamide + ADP-ribose 1'',2''-phosphate + tRNAs (rxn17673; gapfilling)
Acyl-Phosphates + D-Hexoses <=> Carboxylates + D-Hexose-Phosphate (rxn17674; gapfilling)
ATP + CPD-1108 <=> ADP + H+ + PHOSPHATIDYL-MYO-INOSITOL-45-BISPHOSPHA (rxn17676; gapfilling)
Protein-3-phospho-L-histidines + Sugar <=> Protein-Histidines + Sugar-Phosphate (rxn17677; gapfilling)
ATP + Protein-Tyrosines <=> ADP + H+ + Protein-tyrosine-phosphates (rxn17679; gapfilling)
ATP + General-Protein-Substrates <=> ADP + General-Phos-Protein-Substrates (rxn17682; gapfilling)